CTBS: innate immunity interactions
Curated in InnateDB. Organism: Homo sapiens.

- CTBS interacts with ELAVL1 (physical association; CTBS rna). anti bait coimmunoprecipitation, epithelial cell, cervical cancer cell line, PMID 19322201
- IRF8 interacts with CTBS (physical association; CTBS dna). chromatin immunoprecipitation assays, monocyte, histiocytic lymphoma cell, PMID 19801548